Target: TCAF1
Organism: Homo sapiens
Identifier: Q9Y4C2
Protein name: TRPM8 channel-associated factor 1

Regulation collected from pathway and interaction resources:
1. E2F4 (Transcription factor E2F4) regulates transcription of TCAF1 [HTRIdb; PMID 17531812]
2. FOXP3 (Forkhead box protein P3) regulates transcription of TCAF1 [HTRIdb; PMID 20554955]
3. Binding partners, no direction known: IKZF3 [HuRI, IntAct; PMID 21516116, 25416956, 31515488]; NOTCH2NLA [HINT, HuRI; PMID 33961781]; SF3B4 [HPRD, HuRI, IntAct; PMID 16189514, 21516116, 25416956]

Intercellular roles and location: intracellular, plasma membrane